TANK: pathway-derived functional interactions
Reactome functional interaction network. Organism: Homo sapiens.

- TANK acts on [activation] MAP3K1, MAP4K4.
- TANK is acted on by [expression control] NFKB1.
- TANK is functionally linked, without direction, to [same complex, same reaction, shared input] CDK4, OPTN.
- TANK is functionally linked, without direction, to [same complex, same reaction] CASP2.
- TANK is functionally linked, without direction, to [same complex, shared input] CD14, IFIH1, IKBKE, IRF3, IRF7, LTA, LY96, MAVS, RIGI, RNF135, TBK1, TICAM1, TICAM2, TLR3, TLR4, TNFRSF1A, TRADD, TRAF2, TRAF3, TRAF6, TRIM25, TRIM4.
- TANK is functionally linked, without direction, to [same complex] CRADD, TNFRSF1B, TRAF1.
- TANK is functionally linked, without direction, to [shared input] RPS27A, SIKE1, UBA52, UBB, UBC.
- TANK is inhibited by (-) [inhibition] PTPN11.